A drug

Properties
- Formula: C3H7O6P. Ca
- Exact mass: 209.9606
- Mol weight: 210.14

Efficacy
- Supplement (calcium)

Name of this drug: Calcium glycerophosphate (JAN)
KEGG drug D01488
Also called: Calcium beta-glycerophosphate

Classification
- Risk category of Japanese OTC drugs > Third-class OTC drugs > Inorganic and organic chemicals > Calcium glycerophosphate

Comment
- Same as: C12935

Cross-references
- CAS: 27214-00-2
- PubChem: 7848551
- ChEBI: 31336
- LigandBox: D01488
- NIKKAJI: J245.555B
